Glycine regulon
Herpetosiphon aurantiacus ATCC 23779, RegPrecise 3

Biological process: Glycine metabolism
Effector: Glycine
Regulator family: RF00504
Regulog: Glycine - Chloroflexia
Regulator type: RNA regulatory element
Size: 5 genes in 1 operons
Method: comparative genomics reconstruction; positions are relative to the first gene's start codon

Regulated operons:
- lplA-gcvT-gcvH-gcvP1-gcvP2. Element: TGAAGGACGCGGAAG... at -233 (score 48.9); GACAGCGCTCTGGAG... at -134 (score 59.4). Genes: lplA (Haur_2867): Lipoate-protein ligase A; gcvT (Haur_2868): Aminomethyltransferase (glycine cleavage system T protein) (EC 2.1.2.10); gcvH (Haur_2869): Glycine cleavage system H protein; gcvP1 (Haur_2870): Glycine dehydrogenase [decarboxylating] (glycine cleavage system P1 protein) (EC 1.4.4.2); gcvP2 (Haur_2871): Glycine dehydrogenase [decarboxylating] (glycine cleavage system P2 protein) (EC 1.4.4.2).
